Compound: (S)-beta-Tyrosyl-[pcp]
KEGG compound C21309

## Properties
  Formula: C9H10NO2SR

## Reactions
  ATP + (S)-beta-Tyrosine + Peptidyl-carrier protein <=> AMP + Diphosphate + (S)-beta-Tyrosyl-[pcp] (R11367, EC 6.2.1.-)
  (S)-beta-Tyrosyl-[pcp] + FADH2 + Cl- + Oxygen + H+ <=> (S)-3-Chloro-beta-tyrosyl-[pcp] + FAD + 2 H2O (R11368, EC 1.14.19.-)
  (S)-beta-Tyrosyl-[pcp] <=> 3-(4-Hydroxyphenyl)-3-oxopropanoyl-[pcp] (R11369)

## Pathways
  Biosynthesis of enediyne antibiotics (map01059)
  Metabolic pathways (map01100)
  Biosynthesis of secondary metabolites (map01110)

## Modules
  C-1027 beta-amino acid moiety biosynthesis, tyrosine => 3-chloro-4,5-dihydroxy-beta-phenylalanyl-PCP (M00827)
  Maduropeptin beta-hydroxy acid moiety biosynthesis, tyrosine => 3-(4-hydroxyphenyl)-3-oxopropanoyl-PCP (M00828)

## Comment
  Generic compound in reaction hierarchy
  R = PCP (peptidyl-carrier protein)

## Cross-references
  PubChem: 319902557
